anthocyanidin sophoroside metabolism (MetaCyc pathway; reactions matched in BKMS-react)

-  (EC 2.4.1); flavonol-3-O-glucoside glucosyltransferase (EC 2.4.1.239); anthocyanidin 3-O-glucoside 2''-O-glucosyltransferase (EC 2.4.1.297): UDP-glucose + pelargonidin 3-O-beta-D-glucoside = UDP + pelargonidin 3-O-beta-D-glucosyl-(1-2)-beta-D-glucoside
   note: natural substrates
   ids: KEGG R07877; MetaCyc RXN-8177; BRENDA BS374858
-  (EC 2.4.1); anthocyanidin 3-O-glucoside 2''-O-glucosyltransferase (EC 2.4.1.297): UDP-alpha-D-glucose + cyanidin 3-O-beta-D-glucoside = UDP + cyanidin 3-O-sophoroside
   note: natural substrates
   ids: KEGG R07878; MetaCyc RXN-8176; BRENDA BS435913
-  (EC 2.4.1); anthocyanidin 3-O-glucoside 2''-O-glucosyltransferase (EC 2.4.1.297): UDP-alpha-D-glucose + delphinidin 3-O-beta-D-glucoside = UDP + delphinidin 3-O-sophoroside
   note: natural substrates
   ids: KEGG R07879; MetaCyc RXN-8178; BRENDA BS435915
Gene names in square brackets are Swiss-Prot proteins with that EC number.